Pathway: L-methionine biosynthesis via de novo pathway
Organism: Staphylococcus epidermidis (strain ATCC 12228 / FDA PCI 1200)

Class: Amino-acid biosynthesis

Sub-pathway: L-methionine from L-homocysteine (MetE route)
Step 1 of 1: 5-methyltetrahydropteroyltriglutamate--homocysteine methyltransferase, gene metE (SE_2382), UniProt Q8CMP5, EC 2.1.1.14
  5-methyltetrahydropteroyltri-L-glutamate + L-homocysteine = tetrahydropteroyltri-L-glutamate + L-methionine [RHEA:21196]
  Cofactors: Zn(2+)
  Function: Catalyzes the transfer of a methyl group from 5-methyltetrahydrofolate to homocysteine resulting in methionine formation.
  Evidence for the pathway: by sequence model
